Candidate Homo sapiens genes, from OCR of the figure and alias matching: MAP2, MAP2K1, SMAD2, SMAD3, CDH2, ITGA1, CCND2, CDK7, DICER1, DROSHA, E2F2, DGCR8

Caption: MiRnome circulating in plasma after injury is predicted to be controlled by miRNA processing enzymes and to affect different signalling pathways. Exemplificative diagram of a network of interaction of miRNAs detected in plasma at day 14 post-injury relative to day 3 (3d, 14d: 4 animals per group), with the canonical signalling pathways predicted to affect their expression (e.g., Dicer), and that they were predicted to regulate (e.g., Smad2/3) by Ingenuity pathway analysis.
Paper: Profiling the circulating miRnome reveals a temporal regulation of the bone injury response. Andreia M. Silva, et al. Theranostics. 2018;8(14):3902-3917. PMC6071520, Figure 5
Pathway figure: MiRnome circulating in plasma after injury is predicted to be controlled by miRNA processing enzymes and to affect different signalling pathways
